4-diphosphocytidyl-2-C-methyl-D-erythritol kinase, chloroplastic (ISPE, UniProt O81014)

Organism: Arabidopsis thaliana
EC: 2.7.1.148

Reactions catalysed
4-(cytidine 5'-diphospho)-2-C-methyl-D-erythritol + Adenosine diphosphate + Hydrogen Ion => 2-phospho-4-(cytidine 5'-diphospho)-2-C-methyl-D-erythritol + Adenosine triphosphate

Function
Enzyme of the plastid non-mevalonate pathway for isoprenoid biosynthesis that catalyzes the phosphorylation of the position 2 hydroxy group of 4-diphosphocytidyl-2C-methyl-D-erythritol. Is essential for chloroplast development.